# Ferrous sulfate glycine
KEGG drug D08016
Also called: Ferro sanol (TN)

Properties
- Formula: SO4. (C2H4NO2)2. 2H. Fe
- Exact mass: 301.9507
- Mol weight: 302.04

Efficacy
- Anti-anemic, Hematinic, Supplement (iron)

Class
- Blood modifier agent
- DG01694  Iron preparation

Classification
- Anatomical Therapeutic Chemical (ATC) classification > B BLOOD AND BLOOD FORMING ORGANS > B03 ANTIANEMIC PREPARATIONS > B03A IRON PREPARATIONS > B03AA Iron bivalent, oral preparations > B03AA01 Ferrous glycine sulfate
- Drug groups > Blood modifier agent > DG01694  Iron preparation

Comment
- ATC code: B03AA01

Cross-references
- CAS: 14729-84-1
- PubChem: 96024709
- LigandBox: D08016
- J-GLOBAL: J369.082B
